Reaction: (S)-ureidoglycolate amidohydrolase (decarboxylating)
KEGG reaction R00469

Equation:
(S)-Ureidoglycolate + H2O <=> Glyoxylate + 2 Ammonia + CO2

Compounds:
* H2O (C00001, H2O)
* CO2 (C00011, CO2)
* Ammonia (C00014, NH3)
* Glyoxylate (C00048, C2H2O3)
* (S)-Ureidoglycolate (C00603, C3H6N2O4)

Substrate-product pairs:
* Glyoxylate / (S)-Ureidoglycolate (RC00153)
* CO2 / (S)-Ureidoglycolate (RC02805)

Pathways:
* Purine metabolism (map00230)
* Metabolic pathways (map01100)
* Microbial metabolism in diverse environments (map01120)

Enzymes:
* 3.5.3.20 diguanidinobutanase (EC 3.5.1.116)

Orthologs:
* ureidoglycolate amidohydrolase (UAH, K18151): Arabidopsis UAH

Cross-references:
* RHEA: 19812
